Reaction class: C1y-C8y:*-*:C2x+C2x+O1a-C8x+C8x+O1a; C1z-C8y:C6a-*:C1b+C2x+C2x-C1b+C8x+C8x
KEGG reaction class RC00125 (atom-type changes at the reaction centre, the different atoms and the matched atoms)

[Substrate-product pairs]
- L-Tyrosine / L-Arogenate
- Prephenate / 3-(4-Hydroxyphenyl)pyruvate

[Reactions]
- L-Arogenate + NAD+ <=> L-Tyrosine + CO2 + NADH + H+ (R00732)
- L-Arogenate + NADP+ <=> L-Tyrosine + CO2 + NADPH + H+ (R00733)
- Prephenate + NAD+ <=> 3-(4-Hydroxyphenyl)pyruvate + CO2 + NADH + H+ (R01728)
- Prephenate + NADP+ <=> 3-(4-Hydroxyphenyl)pyruvate + CO2 + NADPH + H+ (R01730)

[Pathways]
- Phenylalanine, tyrosine and tryptophan biosynthesis (rn00400)
- Novobiocin biosynthesis (rn00401)
- Metabolic pathways (rn01100)
- Biosynthesis of secondary metabolites (rn01110)
- Biosynthesis of amino acids (rn01230)

[Orthologs]
- prephenate dehydrogenase (NADP+) [EC:1.3.1.13] (K00211)
- cyclohexadieny/prephenate dehydrogenase [EC:1.3.1.43 1.3.1.12] (K00220)
- prephenate dehydrogenase [EC:1.3.1.12] (K04517)
- chorismate mutase / prephenate dehydrogenase [EC:5.4.99.5 1.3.1.12] (K14187)
- arogenate dehydrogenase (NADP+) [EC:1.3.1.78] (K15226)
- arogenate dehydrogenase (NADP+), plant [EC:1.3.1.78] (K15227)
- cyclohexadieny/prephenate dehydrogenase / 3-phosphoshikimate 1-carboxyvinyltransferase [EC:1.3.1.43 1.3.1.12 2.5.1.19] (K24018)
